Caption: The dual effects of oxidative stress in cancer progression. ROS play an anticancer role by promoting apoptosis, necrosis, and ferroptosis of cancer cells and enhancing the immune surveillance ability of immune cells. Conversely, ROS promoting cancer progression by inducing DNA damage and genomic alterations, activating cell proliferation-related pathway (NF-B, MAPKs, and PI3K/AKT/mTOR), accelerating EMT, and altering the tumor microenvironment for cancer invasion and metastasis.
Paper: Cross-Talk between Oxidative Stress and m6A RNA Methylation in Cancer. Baishuang Yang, et al. Oxid Med Cell Longev. 2021;2021:6545728. PMC8416400, F1
Pathway figure: Cross-Talk between Oxidative Stress and m6A RNA Methylation in Cancer
